A compound

[Properties]
* Formula: C8H8O
* Exact mass: 120.0575
* Mol weight: 120.15

[Reactions]
* Styrene + FADH2 + Oxygen <=> this compound + FAD + H2O (R05488, EC 1.14.14.11)
* this compound <=> Phenylacetaldehyde (R10697, EC 5.3.99.7)

[Pathways]
* Styrene degradation (map00643)
* Metabolic pathways (map01100)
* Microbial metabolism in diverse environments (map01120)

Name of this compound: (S)-2-Phenyloxirane
KEGG compound C20782
Also called: (S)-Styrene oxide

[Cross-references]
* CAS: 20780-54-5
* PubChem: 254741249
